trifolirhizin
Sus scrofa, Comparative Toxicogenomics Database, MeSH C526230

Effects on cell and tissue processes:
- [deoxynivalenol affects regulation of metabolic process] which results in decreased abundance of trifolirhizin, in Serum (PMID 35307453)
